5α-reductase inhibition leading to increased nipple retention (NR) in male (rodent) offspring
Adverse outcome pathway 576, AOP-Wiki. Short name: 5α-reductase inhibition leading to nipple retention

Abstract:
This AOP links inhibition of 5α-reductase during fetal life with increased nipple/areola retention (NR) in male rodent offspring. NR, measured around 2 weeks postpartum, is a marker for disrupted masculinization of male rodents (primarily investigated in laboratory rats and mice) and is associated with general feminization of male offspring.
5α-reductase is an enzyme that converts testosterone to dihydrotestosterone (DHT). In normal male reproductive development, DHT activates the androgen receptor (AR) in many peripheral reproductive tissues to drive differentiation of the male phenotype, including regression of nipple anlagen in male rats and mice. While testosterone also acts directly at the AR, DHT is 5-10 times more potent and in tissues peripheral to the testes, conversion to DHT is necessary for proper masculinization (Amato et al., 2022; Davey & Grossmann, 2016).
This AOP delineates the evidence that inhibition of 5α-reductase reduces DHT levels and consequently AR activation, causing retention of nipples in male rodents. The AOP is supported by in vitro experiments upstream of AR activation and by in vivo studies downstream of AR activation. Downstream of a reduction in AR activation, the molecular mechanisms of NR are unclear, highlighting a knowledge gap in this AOP and potential for further development.
The confidence in each of the KERs comprising the AOP is judged as high, with both high biological plausibility and high confidence in empirical evidence. The mechanistic link between KE-286 (‘altered, transcription of genes by AR’) and AO 1786 (‘increase, nipple retention’) is not established, but given the high confidence in the KERs, the overall confidence in the AOP is judged as high.
The AOP supports the regulatory application of NR as a measure of endocrine disruption relevant for human health and the use of NR as an indicator of anti-androgenicity in environmentally relevant species. Even though NR cannot be directly translated to a human endpoint, the AOP is considered human relevant since NR is a clear readout of reduced androgen action and masculinization during development and is considered an ‘adverse outcome’ in OECD test guidelines (TG 443, TG 421, TG 422). The AOP also holds utility for informing on anti-androgenicity more generally, as this modality is highly relevant across mammalian species and vertebrates more broadly due to the conserved nature of the AR and its implication in sexual differentiation across species.

Events in order:
1. Molecular initiating event: Inhibition, 5α-reductase [molecular level]
2. Key event: Decrease, dihydrotestosterone (DHT) levels [tissue level]
3. Key event: Decrease, androgen receptor activation [tissue level]
4. Key event: Altered, Transcription of genes by the androgen receptor [tissue level]
5. Adverse outcome: Nipple retention (NR), increased [individual level]

Causal links:
- Inhibition, 5α-reductase -> Decrease, dihydrotestosterone (DHT) levels (adjacent, evidence high)
- Decrease, dihydrotestosterone (DHT) levels -> Decrease, androgen receptor activation (adjacent, evidence high)
- Decrease, androgen receptor activation -> Altered, Transcription of genes by the androgen receptor (adjacent, evidence high)
- Decrease, androgen receptor activation -> Nipple retention (NR), increased (non-adjacent, evidence high)

Prototypical stressors: Finasteride

Taxa (evidence): rat (high), mouse (low)
Life stages: Foetal (high)
Sex: Male (high)

Background:
This AOP is a part of an AOP network for reduced AR activation leading to increased NR in male offspring. The other AOPs in this network are AOP 344 (‘Androgen receptor antagonism leading to increased nipple retention in male (rodent) offspring’), and AOP 575 (‘Decreased testosterone synthesis leading to increased nipple retention in male (rodent) offspring’). The purpose of the AOP network is to organize the well-established evidence for anti-androgenic mechanisms-of-action leading to increased NR. It can be used in identification and assessment of endocrine disruptors and to inform predictive toxicology, identification of knowledge gaps for investigation and method development.
This work received funding from the European Food and Safety Authority (EFSA) under Grant agreement no. GP/EFSA/PREV/2022/01.

Development strategy:
The OECD AOP Developer’s Handbook v2.7 was followed alongside pragmatic approaches (Svingen et al., 2021).
The adverse outcome, AO 1786: Increase, nipple retention, was originally developed in (Pedersen et al., 2022).
Upstream KEs and KERs were developed in Draskau et al., 2024 as part of an anti-androgenic network, using mainly key review publications since it was considered canonical knowledge. This included MIE 1617: Inhibition, 5α-reductase; KE 1613: Decrease, DHT levels; KE 1614: Decrease, AR activation and KE 286: Altered transcription of genes by the AR as well as the connecting KERs, KER 1880: Inhibition, 5α-reductase leads to decrease, DHT levels; KER 1935: Decrease, DHT levels leads to decrease, AR activation and KER 2124: Decrease, AR activation leads to altered, transcription of genes by AR (Draskau et al., 2024).
The non-adjacent KER3348 linking reduced AR activation with NR was developed using a systematic weight-of-evidence approach, following the methodology outlined in (Holmer et al., 2024). Publications were retrieved by literature searches in PubMed and Web of Science and extensive screening using pre-defined inclusion and exclusion criteria. Evaluation of methodological reliability of in vivo animal studies was performed using the Science in Risk Assessment and Policy (SciRAP) online tool. As there are currently no in vivo methods to measure AR activation in mammals, six chemicals with known anti-androgenic mechanisms-of-action were chosen for the empirical evidence for this KER.
The rationale for the inclusion of KEs and KERs in the upstream anti-androgenic network is detailed in (Draskau et al., 2024). The link between the upstream network, more specifically KE 286 (‘altered, transcription of genes by AR’), and AO1786 (‘increase, nipple retention’) likely contains a tissue-specific KE that has not been developed, as sufficient evidence is not yet available. Thus, for now, the most evidence for the link between the upstream anti-androgenic network and increased NR is captured by KER 3348.

Regulatory relevance (Nipple retention (NR), increased):
NR is recognized by the OECD as a relevant measure for anti-androgenic effects and is mandatory in the test guidelines Extended One Generation Reproductive Toxicity Study, TG 443 (OECD, 2018) and the two screening studies for reproductive toxicity, TGs 421/422 (OECD, 2016a, 2016b). The endpoint is also described in the guidance documents 43 (OECD, 2008) and 151 (OECD, 2013). Furthermore, NR data can be used in chemical risk assessment for setting the No Observed Adverse Effect Level (NOAEL) as stated in the OECD guidance document 151 (OECD, 2013): “A statistically significant change in nipple retention should be evaluated similarly to an effect on AGD as both endpoints indicate an adverse effect of exposure and should be considered in setting a NOAEL”.

Domain of applicability:
The upstream part of the AOP has a broad applicability domain, but KER 3348 (Decrease, AR activation, leads to increased nipple retention) is considered only directly applicable to male rodent (current evidence primarily from rats and mice) during fetal life, restricting the applicability of the AOP. NR is specific to animals with sexual dimorphism in the number of nipples, a feature most prominently investigated in laboratory rats and mice. It is, however, biologically plausible that the AOP is applicable to other rodent species. The process of retention of nipples by disruption of androgen programming happens in the fetal life stage, but the AO is detected postnatally. In the males of mice and rats, the nipple anlagen are programmed during fetal development by androgens to regress, leading to no visible nipples in males postnatally, while females exhibit nipples. Specifically, the MPW (~gestational days (GD) 16-20 in rat, presumably gestational weeks (GW) 8-14 in humans) is the primary fetal window of applicability, but effects outside of this window in fetal life, after androgen production has started, cannot be excluded. This AOP only contains empirical evidence for the applicability to male rats, but the AOP is considered equally applicable to male mice, as these also normally exhibit nipple regression stimulated by androgens. Moreover, the AOP is relevant for other taxa, including humans, as NR in male rodents indicates a reduction in fetal masculinization. NR is therefore included as a mandatory endpoint in multiple OECD Test Guideline studies for developmental and reproductive toxicity and is considered applicable as an adverse outcome to set NOAELs and LOAELs of substances in human health risk assessments.

Essentiality of the key events:
Event | Evidence | Uncertainties, inconsistencies and contradictory evidence
MIE-1617 Inhibition, 5α-reductase HIGH: This MIE is usually measured in vitro, whereas the downstream events in the AOP are usually measured in vivo. Canonical knowledge of normal male reproductive development provides strong support for essentiality, along with 5α-reductase knockout models and models using exposure to 5α-reductase inhibitors. | Biological plausibility provides strong support for the essentiality of this event, as DHT, produced by 5α-reductase, is a ligand of the AR and a primary driver of normal regression of nipple anlagen in male fetuses (Imperato-McGinley et al., 1986). Indirect evidence of impact of inhibition of 5α-reductase (MIE-1617) in vitro on AR activity in vitro: • Finasteride, a specific inhibitor of 5α-reductase, can decrease proliferation of prostate cancer cells in vitro, a proxy read-out of AR activity (Bologna et al., 1995). Direct evidence of impact of inhibition of 5α-reductase (MIE-1617) in vivo on decreased DHT levels (KE-1613): • Lack of 5α-reductase type 2 activity by e.g. inhibitor or KO decrease DHT levels locally in tissues and blood. This is demonstrated in humans, rats, monkeys, and mice (Robitaille & Langlois, 2020). Indirect evidence of impact of inhibition of 5α-reductase (MIE-1617) in vivo on decreased DHT levels (KE-1613): • Men with androgenic alopecia treated with finasteride or dutasteride presented with decreased DHT levels in serum (Clark et al., 2004; Drake et al., 1999). Direct evidence of impact of inhibition of 5α-reductase (MIE-1617) in vivo on increased nipple retention (AO-1786): • Exposure to the 5α-reductase inhibitors leads to increased retention of nipples in male offspring after in utero exposure (Christiansen et al., 2009; Imperato-McGinley et al., 1986). |
KE-1613 Decreased, DHT levels HIGH: Canonical knowledge of normal male reproductive development provides strong support for essentiality, along with rescue studies specifically demonstrating how DHT is essential for normal regression of nipple anlagen in male offspring. | Biological plausibility provides strong support for the essentiality of this event. Androgens are AR ligands and main drivers for the regression of nipple anlagen in male offspring (Goldman et al., 1976), with DHT playing an important role (Imperato-McGinley et al., 1986). Indirect evidence of impact of decreased DHT levels (KE-1613) on AR activation in vivo (KE-1614): • Androgen deprivation is used as treatment for prostate cancer, including 5α-reductase inhibitors, to reduce DHT levels and cancer growth (Aggarwal et al., 2010). Indirect evidence of impact of decreased DHT levels (KE-1613) on AR activation in vitro: • Increasing concentrations of DHT lead to increasing AR activation in vitro in AR reporter gene assays (OECD, 2023; Williams et al., 2017). Indirect evidence of impact of decreased DHT levels (KE-1613) on AR activity in vivo: • 5α-reductase 2 deficiency is an autosomal recessive condition in which 46,XY subjects with bilateral testes and normal testosterone production have impaired virilization during fetal life due to diminished DHT (Mendonca et al., 2016). Direct evidence of impact of decreased DHT levels (KE-1613) on increased nipple retention (AO-1786). • Nipple formation is inhibited in female rat fetuses exposed to DHT during gestation (Goldman et al., 1976). • Exposure to the 5α-reductase inhibitor 390 MSD leads to increased retention of nipples in male rats after in utero exposure, whereas simultaneous exposure to DHT reverses the effects (Imperato-McGinley et al., 1986). |
KE-1614 Decreased, AR activation HIGH: There is experimental evidence from mutant mice insensitive to androgens showing that the AR is essential for nipple retention in male offspring. There is also evidence from exposure studies in animals that substances antagonizing AR induce nipple retention in male pups. | Biological plausibility provides strong support for the essentiality of this event, as AR activation is critical for normal regression of nipple anlagen in male embryos. Indirect evidence of the impact of decreased AR activation (KE-1614) on altered gene transcription by AR (KE-286): • Exposure to known anti-androgenic chemicals induces a changed gene expression pattern, e.g. in neonatal pig ovaries (Knapczyk-Stwora et al., 2019). Direct evidence of the impact of decreased AR activation (KE-1614) on altered gene transcription by AR (KE-286): • Male AR KO mice have altered gene expression pattern in a broad range of organs (see KER-2124). Indirect evidence of impact of decreased AR activation (KE-1614) on increased nipple retention (AO-1786): • Rat in vivo exposure to vinclozolin, procymidone and flutamide, which are known AR antagonists, leads to increased nipple retention in offspring (see KER-3348). Direct evidence of impact of decreased AR activation (KE-1614) on increased nipple retention (AO-1786): • Male Tfm mutant mice, which are insensitive to androgens and believed to be so due to a nonfunctional androgen receptor, present with retained nipples (Kratochwil & Schwartz, 1976) |
KE-286 Altered, trans. of genes by AR LOW: Strongest support for essentiality comes from biological plausibility. However, exact transcriptional effects and causality remain to be fully characterized. | Biological plausibility provides support for the essentiality of this event. AR is a nuclear receptor and transcription factor regulating transcription of genes, and androgens, acting through AR, are essential for normal regression of nipple anlagen in male fetuses. | There are currently no AR-responsive genes proved to be causally involved in nipple retention, and it is known that AR can also signal through non-genomic actions (Leung & Sadar, 2017).
Event | Direct evidence | Indirect evidence | Contradictory evidence | Overall essentiality assessment
MIE-1617 | *** | ** | | High
KE-1613 | *** | ** | | High
KE-1614 | *** | *** | | High
KE-286 | | | | Low (biological plausibility)
*Low level of evidence (some support for essentiality), ** Intermediate level of evidence (evidence for impact on one or more downstream KEs), ***High level of evidence (evidence for impact on AO).

Weight of evidence:
The confidence in each of the KERs comprising the AOP is judged as high, with both high biological plausibility and high confidence in empirical evidence. The mechanistic link between KE-286 (‘altered, transcription of genes by AR’) and AO 1786 (‘increase, nipple retention’) is not established, but given the high confidence in the KERs, the overall confidence in the AOP is judged as high.
KER | Biological Plausibility | Empirical Evidence | Rationale
KER-1880 Inhibition, 5α-reductase leads to a decrease, DHT levels | High | High (canonical) | It is well established that 5α-reductase converts testosterone to DHT. In vitro, in vivo and human studies with 5α-reductase inhibitors have shown that the stressors dose-dependently decrease formation of DHT.
KER-1935 Decrease, DHT levels leads to a decrease, AR activation | High | High (canonical) | It is well established that DHT activates the AR. Direct evidence for this KER is not possible since KE 1614 can currently not be measured and is considered an in vivo effect. Indirect evidence using proxy read-outs of AR activation, either in vitro or in vivo, strongly supports the relationship.
KER-2124 Decrease, AR activation leads to altered transcription of genes by AR | High | High (canonical) | It is well established that the AR regulates gene transcription. In vivo animal studies and human genomic profiling show tissue-specific changes to gene expression upon disruption of AR.
KER-3348 Decrease, AR activation leads to increase, nipple retention | High | High | It is well established that activation of AR drives regression of nipple anlagen in males. The empirical evidence includes numerous in vivo toxicity studies showing that decreased AR activation leads to increased NR in male offspring, with few inconsistencies. The empirical evidence combined with theoretical considerations provide some support for dose, temporal, and incidence concordance for the KER, although this evidence is weak and indirect. It should be recognized that the upstream KE-1614 cannot currently be measured directly (in vivo). Instead, empirical evidence was therefore collected for substances known to affect upstream events. This limitation is not considered to lower the strength of the evidence in this case.

Known modulating factors:
Modulating factor (MF) | Influence or Outcome | KER(s) involved
Genotype | Extended CAG repeat length in AR is associated with reduced AR activity (Chamberlain et al., 1994; Tut et al., 1997). This MF could initiate the AOP at lower stressor doses. | KER-1935, KER-2124, KER-3348
Rat strain | Long-Evans Hooded rat is less sensitive to NR than the Sprague-Dawley rat (Wolf et al., 1999; You et al., 1998). Thus, the effects on AO at certain stressor doses may vary between strains | KER-3348

Quantitative considerations:
The quantitative understanding of the AOP is limited. A key difficulty lies in the challenge of extrapolating from in vitro to in vivo events since these cannot be captured within the same experimental framework. Specifically, MIE-1617 is evaluated in vitro, while both KE-1613 (decrease, DHT levels’), KE-1614 (decrease, AR activation’) and the AO (Increase, NR) are in vivo endpoints. It should be noted that KE-1614 pertains to AR activation in vivo - currently lacking viable methods for direct measurement.
For in vivo to in vivo KERs like KER-1935 (‘Decrease, DHT level leads to Decrease, AR activation’) and KER-2124 (‘Decrease, AR activation leads to Altered, Transcription of genes by the AR’), there is not enough data to define a quantitative relationship, and such a relationship will differ between biological systems (species, tissue, cell type, life stage etc).

Potential applications:
The AOP supports the regulatory application of NR as a measure of endocrine disruption relevant for human health and the use of NR as an indicator of anti-androgenicity in mammals and other vertebrates in the environment.
NR is a mandatory endpoint in multiple OECD test guidelines, including TG 443 (extended one-generation reproductive toxicity study) and TGs 421/422 (reproductive toxicity screening studies) (OECD 2025a; OECD 2025b; OECD 2025c). NR can contribute to establishing a No Observed Adverse Effect Level (NOAEL), as outlined in OECD guidance documents No. 43 and 151 (OECD 2008; OECD 2013). The ability to derive a NOAEL for increased NR in male rodent offspring, which can serve as a point of departure for determining human safety thresholds, underscores the regulatory significance of this AOP.
The AOP also holds utility for informing on anti-androgenicity more generally, as this modality is highly relevant across mammalian species (Schwartz et al., 2021) and vertebrates more broadly due to the conserved nature of the AR and its implication in sexual differentiation across species (Ogino et al., 2023).

References:
Aggarwal, S., Thareja, S., Verma, A., Bhardwaj, T. R., & Kumar, M. (2010). An overview on 5α-reductase inhibitors. Steroids, 75(2), 109–153. https://doi.org/10.1016/j.steroids.2009.10.005
Amato, C. M., Yao, H. H.-C., & Zhao, F. (2022). One Tool for Many Jobs: Divergent and Conserved Actions of Androgen Signaling in Male Internal Reproductive Tract and External Genitalia. Frontiers in Endocrinology, 13. https://doi.org/10.3389/fendo.2022.910964
Bologna, M., Muzi, P., Biordi, L., Festuccia, C., & Vicentini, C. (1995). Finasteride dose-dependently reduces the proliferation rate of the LnCap human prostatic cancer cell line in vitro. Urology, 45(2), 282–290. https://doi.org/10.1016/0090-4295(95)80019-0
Chamberlain, N. L., Driver, E. D., & Miesfeld, R. L. (1994). The length and location of CAG trinucleotide repeats in the androgen receptor N-terminal domain affect transactivation function. Nucleic Acids Research, 22(15), 3181–3186. https://doi.org/10.1093/nar/22.15.3181
Christiansen S, Scholze M, Dalgaard M, Vinggaard AM, Axelstad M, Kortenkamp A, & Hass U. (2009). Synergistic disruption of external male sex organ development by a mixture of four antiandrogens. Environmental Health Perspectives, 117(12), 1839–1846. https://doi.org/10.1289/ehp.0900689
Clark, R. V., Hermann, D. J., Cunningham, G. R., Wilson, T. H., Morrill, B. B., & Hobbs, S. (2004). Marked Suppression of Dihydrotestosterone in Men with Benign Prostatic Hyperplasia by Dutasteride, a Dual 5α-Reductase Inhibitor. The Journal of Clinical Endocrinology & Metabolism, 89(5), 2179–2184. https://doi.org/10.1210/jc.2003-030330
Davey, R. A., & Grossmann, M. (2016). Androgen Receptor Structure, Function and Biology: From Bench to Bedside. The Clinical Biochemist. Reviews, 36(4), 3–15.
Drake, L., Hordinsky, M., Fiedler, V., Swinehart, J., Unger, W. P., Cotterill, P. C., Thiboutot, D. M., Lowe, N., Jacobson, C., Whiting, D., Stieglitz, S., Kraus, S. J., Griffin, E. I., Weiss, D., Carrington, P., Gencheff, C., Cole, G. W., Pariser, D. M., Epstein, E. S., … Waldstreicher, J. (1999). The effects of finasteride on scalp skin and serum androgen levels in men with androgenetic alopecia. Journal of the American Academy of Dermatology, 41(4), 550–554.
Draskau, M. K., Rosenmai, A. K., Bouftas, N., Johansson, H. K. L., Panagiotou, E. M., Holmer, M. L., Elmelund, E., Zilliacus, J., Beronius, A., Damdimopoulou, P., van Duursen, M., & Svingen, T. (2024). AOP Report: An Upstream Network for Reduced Androgen Signaling Leading to Altered Gene Expression of Androgen Receptor–Responsive Genes in Target Tissues. Environmental Toxicology and Chemistry, 43(11), 2329–2337. https://doi.org/10.1002/etc.5972
Goldman AS, Shapiro B, & Neumann F. (1976). Role of testosterone and its metabolites in the differentiation of the mammary gland in rats. Endocrinology, 99(6), 1490–1495. https://doi.org/10.1210/endo-99-6-1490
Holmer ML, Zilliacus J, Draskau MK, Hlisníková H, Beronius A, Svingen T. Methodology for developing data-rich Key Event Relationships for Adverse Outcome Pathways exemplified by linking decreased androgen receptor activity with decreased anogenital distance. Reprod Toxicol. 2024 Sep;128:108662. doi: 10.1016/j.reprotox.2024.108662 . Epub 2024 Jul 8. PMID: 38986849.
Imperato-McGinley J, Binienda Z, Gedney J, & Vaughan ED Jr. (1986). Nipple differentiation in fetal male rats treated with an inhibitor of the enzyme 5 alpha-reductase: definition of a selective role for dihydrotestosterone. Endocrinology, 118(1), 132–137. https://doi.org/10.1210/endo-118-1-132
Knapczyk-Stwora, K., Nynca, A., Ciereszko, R. E., Paukszto, L., Jastrzebski, J. P., Czaja, E., Witek, P., Koziorowski, M., & Slomczynska, M. (2019). Flutamide-induced alterations in transcriptional profiling of neonatal porcine ovaries. Journal of Animal Science and Biotechnology, 10(1), 35. https://doi.org/10.1186/s40104-019-0340-y
Kratochwil, K., & Schwartz, P. (1976). Tissue interaction in androgen response of embryonic mammary rudiment of mouse: identification of target tissue for testosterone. Proceedings of the National Academy of Sciences, 73(11), 4041–4044. https://doi.org/10.1073/pnas.73.11.4041
Leung, J. K., & Sadar, M. D. (2017). Non-Genomic Actions of the Androgen Receptor in Prostate Cancer. Frontiers in Endocrinology, 8. https://doi.org/10.3389/fendo.2017.00002
Mendonca, B. B., Batista, R. L., Domenice, S., Costa, E. M. F., Arnhold, I. J. P., Russell, D. W., & Wilson, J. D. (2016). Steroid 5α-reductase 2 deficiency. The Journal of Steroid Biochemistry and Molecular Biology, 163, 206–211. https://doi.org/10.1016/j.jsbmb.2016.05.020
OECD (2008), Guidance Document on Mammalian Reproductive Toxicity Testing and Assessment, OECD Series on Testing and Assessment, No. 43, OECD Publishing, Paris, https://doi.org/10.1787/d2631d22-en.
OECD (2013), Guidance Document Supporting OECD Test Guideline 443 on the Extended One-Generational Reproductive Toxicity Test, OECD Series on Testing and Assessment, No. 151, OECD Publishing, Paris, ENV/JM/MONO(2013)10
OECD. (2023). Test No. 458: Stably Transfected Human Androgen Receptor Transcriptional Activation Assay for Detection of Androgenic Agonist and Antagonist Activity of Chemicals. OECD Publishing. https://doi.org/10.1787/9789264264366-en
OECD. (2025a). Test No. 421: Reproduction/Developmental Toxicity Screening Test. https://doi.org/10.1787/9789264264380-en
OECD. (2025b). Test No. 422: Combined Repeated Dose Toxicity Study with the Reproduction/Developmental Toxicity Screening Test. https://doi.org/10.1787/9789264264403-en
OECD. (2025c). Test No. 443: Extended One-Generation Reproductive Toxicity Study. https://doi.org/10.1787/9789264185371-en
Ogino, Y., Ansai, S., Watanabe, E. et al. Evolutionary differentiation of androgen receptor is responsible for sexual characteristic development in a teleost fish. Nat Commun 14, 1428 (2023). https://doi.org/10.1038/s41467-023-37026-6
Pedersen, E. B., Christiansen, S., & Svingen, T. (2022). AOP key event relationship report: Linking androgen receptor antagonism with nipple retention. In Current Research in Toxicology (Vol. 3). Elsevier B.V. https://doi.org/10.1016/j.crtox.2022.100085
Robitaille, J., & Langlois, V. S. (2020). Consequences of steroid-5α-reductase deficiency and inhibition in vertebrates. General and Comparative Endocrinology, 290, 113400. https://doi.org/10.1016/j.ygcen.2020.113400
Schwartz, C. L., Christiansen, S., Hass, U., Ramhøj, L., Axelstad, M., Löbl, N. M., & Svingen, T. (2021). On the Use and Interpretation of Areola/Nipple Retention as a Biomarker for Anti-androgenic Effects in Rat Toxicity Studies. In Frontiers in Toxicology (Vol. 3). Frontiers Media S.A. https://doi.org/10.3389/ftox.2021.730752
Svingen, T., Villeneuve, D. L., Knapen, D., Panagiotou, E. M., Draskau, M. K., Damdimopoulou, P., & O’Brien, J. M. (2021). A Pragmatic Approach to Adverse Outcome Pathway Development and Evaluation. Toxicological Sciences, 184(2), 183–190. https://doi.org/10.1093/toxsci/kfab113
Tut, T. G., Ghadessy, F. J., Trifiro, M. A., Pinsky, L., & Yong, E. L. (1997). Long Polyglutamine Tracts in the Androgen Receptor Are Associated with Reduced Trans -Activation, Impaired Sperm Production, and Male Infertility 1. The Journal of Clinical Endocrinology & Metabolism, 82(11), 3777–3782. https://doi.org/10.1210/jcem.82.11.4385
Williams, A. J., Grulke, C. M., Edwards, J., McEachran, A. D., Mansouri, K., Baker, N. C., Patlewicz, G., Shah, I., Wambaugh, J. F., Judson, R. S., & Richard, A. M. (2017). The CompTox Chemistry Dashboard: a community data resource for environmental chemistry. Journal of Cheminformatics, 9(1), 61. https://doi.org/10.1186/s13321-017-0247-6
Wolf, C., Lambright, C., Mann, P., Price, M., Cooper, R. L., Ostby, J., & Earl Gray, L. J. (1999). Administration of potentially antiandrogenic pesticides (procymidone, linuron, iprodione, chlozolinate, p,p-DDE, and ketoconazole) and toxic substances (dibutyl-and diethylhexyl phthalate, PCB 169, and ethane dimethane sulphonate) during sexual differentiation produces diverse profiles of reproductive malformations in the male rat. Toxicology and Industrial Health, 15, 94–118. www.stockton-press.co.uk
You, L., Casanova, M., Archibeque-Engle, S., Sar, M., Fan, L.-Q., & Heck, A. (1998). Impaired Male Sexual Development in Perinatal Sprague-Dawley and Long-Evans Hooded Rats Exposed in Utero and Lactationally to p,p’-DDE. In TOX1COLOGICAL SCIENCES (Vol. 45). https://academic.oup.com/toxsci/article/45/2/162/1653877